L-homoseryl-tRNA(Lys) + H2O = tRNA(Lys) + L-homoserine + H(+)
Rhea reaction RHEA:74259

Left side:
- L-homoseryl-tRNA(Lys): GENERIC:18356; reactive part 3'-(L-homoseryl)adenylyl residue (CHEBI:193130)
- H2O [water]: CHEBI:15377; formula H2O, charge 0; SMILES O
Right side:
- tRNA(Lys): GENERIC:9697; reactive part AMP 3'-end residue (CHEBI:78442)
- L-homoserine [L-homoserine zwitterion]: CHEBI:57476; formula C4H9NO3, charge 0; SMILES [NH3+][C@@H](CCO)C(=O)[O-]
- H(+) [hydron]: CHEBI:15378; formula H, charge 1; SMILES [H+]
Reaction SMILES (left to right): *P(=O)([O-])OC[C@H]1O[C@@H](N2C=NC3=C2N=CN=C3N)[C@H](O)[C@@H]1OC(=O)[C@@H]([NH3+])CCO.[H]O[H]>>*P(=O)([O-])OC[C@H]1O[C@@H](N2C=NC3=C(N)N=CN=C32)[C@H](O)[C@@H]1O.[NH3+][C@@H](CCO)C(=O)[O-].[H+]
Status: approved, chemically balanced.

Enzymes curated in Swiss-Prot (2 proteins, 2 organisms):
- Escherichia coli (strain K12): proXp-y, Multifunctional Ser/Thr-tRNA deacylase ProXp-y (P64483; physiological direction left-to-right; experimental; PMID:25918376)
- Escherichia coli O157:H7: proXp-y, Multifunctional Ser/Thr-tRNA deacylase ProXp-y (P64484; physiological direction left-to-right; by similarity)

Literature: PMID:25918376
